GTP Degradation and Molybdenum Cofactor Biosynthesis (SMP0001902, PW001888)

Organism: Escherichia coli
Category: Metabolite Pathway / Metabolic

Reactions
1. Water + Guanosine triphosphate => Hydrogen Ion + 7,8-dihydroneopterin 3'-triphosphate + Formic acid; enzyme: GTP cyclohydrolase I (folE); EC 3.5.4.16
2. Water + 7,8-dihydroneopterin 3'-triphosphate => Hydrogen Ion + Pyrophosphate + 7,8-dihydroneopterin 3'-phosphate; enzyme: Dihydroneopterin triphosphate pyrophosphatase (nudB); EC 3.6.1.-
3. Water + 7,8-dihydroneopterin 3'-phosphate => 7,8-Dihydroneopterin + Phosphate
4. 7,8-Dihydroneopterin => 6-hydroxymethyl-7,8-dihydropterin + Glycolaldehyde; enzyme: dihydroneopterin aldolase (folB); EC 4.1.2.25
5. 6-hydroxymethyl-7,8-dihydropterin + Adenosine triphosphate => (2-amino-4-hydroxy-7,8-dihydropteridin-6-yl)methyl diphosphate + Hydrogen Ion + Adenosine monophosphate; enzyme: 2-amino-4-hydroxy-6-hydroxymethyldihydropteridine pyrophosphokinase (folK); EC 2.7.6.3
6. Guanosine triphosphate => Cyclic pyranopterin monophosphate + Pyrophosphate; enzyme: Molybdenum cofactor biosynthesis protein A (moaA); EC 4.1.99.18
7. Water + Cyclic pyranopterin monophosphate + thiocarboxylated small subunit of molybdopterin synthase => Molybdopterin + 4 Hydrogen Ion + thiocarboxylated small subunit of molybdopterin synthase; enzyme: molybdopterin synthase (moaD, moaE); EC 2.8.1.12
8. Molybdopterin + Hydrogen Ion + Adenosine triphosphate => Adenylyl-molybdopterin + Pyrophosphate; enzyme: molybdopterin adenylyltransferase (mog); EC 2.7.7.75
9. Adenylyl-molybdopterin + Hydrogen Ion + Molybdate => Water + Adenosine monophosphate + molybdenum cofactor; enzyme: molybdopterin molybdenumtransferase (moeA); EC 2.10.1.1
10. Cytidine triphosphate + Hydrogen Ion + molybdenum cofactor => Cytidylyl molybdenum cofactor + Pyrophosphate; enzyme: Uncharacterized protein ygfJ (mocA); EC 2.7.7.76

Proteins
2-amino-4-hydroxy-6-hydroxymethyldihydropteridine pyrophosphokinase (folK, P26281); Molybdopterin molybdenumtransferase (moeA, P12281); Molybdopterin synthase sulfur carrier subunit (moaD, P30748); GTP cyclohydrolase 1 (folE, P0A6T5); Molybdopterin synthase catalytic subunit (moaE, P30749); Dihydroneopterin triphosphate pyrophosphatase (nudB, P0AFC0); Molybdopterin adenylyltransferase (mog, P0AF03); Uncharacterized protein ygfJ (mocA, Q46810); Molybdenum cofactor biosynthesis protein A (moaA, P30745); Dihydroneopterin aldolase (folB, P0AC16)

Metabolites
(2-amino-4-hydroxy-7,8-dihydropteridin-6-yl)methyl diphosphate; 6-hydroxymethyl-7,8-dihydropterin; 7,8-Dihydroneopterin; 7,8-dihydroneopterin 3'-phosphate; 7,8-dihydroneopterin 3'-triphosphate; Adenosine monophosphate; Adenosine triphosphate; Adenylyl-molybdopterin; Cyclic pyranopterin monophosphate; Cytidine triphosphate; Cytidylyl molybdenum cofactor; Formic acid; Glycolaldehyde; Guanosine triphosphate; Hydrogen Ion; Molybdate; Molybdopterin; Phosphate; Pyrophosphate; Water; molybdenum cofactor; thiocarboxylated small subunit of molybdopterin synthase

Summary
GTP, produced in the nucleotide de novo biosyntheis pathway, interacts with a water molecule through a GTP cyclohydrolase resulting in a formate, hydrogen ion and a 7,8-dihydroneopterin 3'-triphosphate. The latter compound interacts with a water molecule through a dihydroneopterin triphosphate pyrophosphohydrolase resulting in the release of a pyrophosphate, a hydrogen ion and a 7,8-dihydroneopterin 3'-phosphate. The latter compound interacts with water spontaneously resulting in the release of a phosphate and a 7,8 dihydroneopterin. The latter compound interacts with a dihydroneopterin aldolase resulting in the release of a glycolaldehyde and a 6-hydroxymethyl-7,8-dihydropterin. This compound then is then diphosphorylated by reacting with a ATP driven 6-hydroxymethyl-7,8-dihydropterin pyrophosphokinase resulting in the release of a hydrogen ion, an AMP and 6-hydroxymethyl-7,8-dihydropterin diphosphate. GTP interacts with a cyclic pyranopterin monophosphate synthase resulting in the release of a diphosphate and a cyclic pyranopterin phosphate. The latter compound interacts with a thiocarboxylated small subunit of molybdopterin synthase (a protein) and a water molecule through a molybdopterin synthase resulting in the release of 4 hydrogen ions, 2 small subunits of molybdopterin synthase and a molybdopterin. The molybdopterin interacts with an ATP and a hydrogen ion through a molybdopterin adenylyltransferase resulting in the release of a diphosphate and a molybdopterin adenine dinucleotide. The latter compound is then metabolized by a hydrogen ion and a molybdate through a molybdopterin molybdenumtransferase resulting in the release of an AMP, a water molecule and a molybdopterin cofactor. The molybdopterin cofactor can procede to the guanylyl molybdenum cofactor biosynthesis pathway or it can be metabolized into a cytidylyl molybdenum cofactor by interacting with a CTP and a hydrogen ion through a molybdenym cofactor cytidylyltransferase resulting in the release of a pyrophosphate and a cytidyllyl molybdenum cofactor

References
PMID 11459846, PMID 23201473, PMID 12147719, PMID 16234918, PMID 16784786, PMID 9421926, PMID 17198377, PMID 8514783, PMID 8514782, PMID 1587808, PMID 14761975, PMID 12111724, PMID 1665332, PMID 8304099, PMID 9278503, PMID 1657895, PMID 1885548, PMID 9097040, PMID 8389741